# PACAP-(6-38)
Type: peptide

Targets:
PAC1 receptor [Adcyap1r1] (antagonist; pKi 7.5; rat; PMID 7774670)
PAC1 receptor [Adcyap1r1] (antagonist; pKi 8.0; rat; PMID 7774670)
PAC1 receptor [Adcyap1r1] (antagonist; pKi 8.1; rat; PMID 7774670)